AT3G59950, peptidase family C54 protein (Arabidopsis thaliana)
============================================================

Lipid-related gene in the LIPID MAPS Proteome Database (LMP010061). Gene ID 825165. UniProt Q9M1Y0, F4J9I3.